GJC2 (gap junction protein, gamma 2, 47kDa)
Signalling relations curated in SPIKE. Organism: Homo sapiens.

Upstream: SOX10 activates (+) GJC2 by transcription regulation [Schlierf 2006, PMID 16822525]